One subsystem of OptFlux repository model iJW145, a genome-scale metabolic model of Mycoplasmoides pneumoniae M129: 1 reaction and 1 gene.
The model file names no subsystems; reactions are grouped by the subsystem or pathway that their identifiers have in BiGG, VMH, KEGG or MetaCyc, so a group may be only a fragment of its pathway.

- L-ascorbate 6 phosphate + H2O <-> 3-keto-L-gulonate-6-phosphate + 3 H+ in the cytosol. ascorbate hydrolase, encoded by MPN497. KEGG R07677.

Subsystem: Ascorbate and aldarate metabolism